SOD2 (Homo sapiens): relations recorded in PhosphoSitePlus

SOD2 has its phosphorylation controlled by CDK1 [PMID 23243068, 25578653, 27930699]; CDK4 [PMID 23243068, 25578653, 27930699]; MAPK11 [PMID 23243068, 25578653, 27930699].
SOD2 has its state changed by MAPK11 [PMID 23243068, 25578653, 27930699].